MNXR194293: reaction in the MetaNetX namespace

Reaction: 3-[(2E,4E,8S,10E,12Z)-4,8-dimethyltetradeca-2,4,10,12-tetraenoyl]-4-hydroxy-5-(4-hydroxyphenyl)-1,2-dihydropyridin-2-one = ilicicolin H
Mass and charge balanced.
Compounds:
- 3-[(2E,4E,8S,10E,12Z)-4,8-dimethyltetradeca-2,4,10,12-tetraenoyl]-4-hydroxy-5-(4-hydroxyphenyl)-1,2-dihydropyridin-2-one (MNXM1119280; chebi:155889), C27H31NO4, charge 0, SMILES C/C=C\C=C\C[C@@H](C)CC/C=C(C)/C=C/C(=O)C1=C(O)C(C2=CC=C(O)C=C2)=CNC1=O
- ilicicolin H (MNXM156742; chebi:77772), C27H31NO4, charge 0, SMILES C/C=C/[C@@H]1[C@H]2C[C@@H](C)CC[C@@H]2C(C)=C[C@H]1C(=O)C1=C(O)C(C2=CC=C(O)C=C2)=CNC1=O

The same reaction in each source database:
- Rhea 64568: 3-[(2E,4E,8S,10E,12Z)-4,8-dimethyltetradeca-2,4,10,12-tetraenoyl]-4-hydroxy-5-(4-hydroxyphenyl)-1,2-dihydropyridin-2-one = ilicicolin H
